mycobacterial arabinogalactan containing extended alpha(1->3) arabinofuran linkages (cpd23219) in ModelSEED biochemistry

formula C519H842NO386P2, charge -3, mass 13334.083; SMILES C/C=C(/C)CC/C=C(/C)CC/C=C(/C)CC/C=C(/C)CC/C=C(/C)CC/C=C(/C)CC/C=C(/C)CC/C=C(/C)CC/C=C(\C)CC/C=C(\C)COP(=O)([O-])OP(=O)([O-])O[C@@H]1O[C@H](CO)[C@@H](O[C@@H]2O[C@@H](C)[C@H](O[C@@H]3OC([C@@H](CO)O[C@@H]4OC([C@H](O)CO[C@@H]5OC([C@@H](CO)O[C@@H]6OC([C@@H](CO[C@@H]7OC([C@@H](CO)O[C@@H]8OC([C@@H](CO[C@@H]9OC([C@@H](CO)O[C@@H]%10OC([C@@H](CO[C@@H]%11OC([C@@H](CO)O[C@@H]%12OC([C@H](O)CO[C@@H]%13OC([C@@H](CO)OC%14=C([O-])[C@@H](O)C([C@H](O)CO[C@@H]%15OC([C@@H](CO)O[C@@H]%16OC([C@H](O)CO[C@@H]%17OC([C@@H](CO)O[C@@H]%18OC([C@H](O)CO[C@@H]%19OC([C@@H](CO)O[C@@H]%20OC([C@H](O)CO[C@@H]%21OC([C@H](CO)O[C@@H]%22OC([C@H](O)CO[C@@H]%23OC([C@@H](CO)O[C@@H]%24OC([C@H](O)CO[C@@H]%25OC([C@@H](CO)O[C@@H]%26OC([C@H](O)CO[C@@H]%27OC([C@@H](CO)O[C@@H]%28OC([C@H](O)CO[C@@H]%29OC([C@@H](CO)O[C@@H]%30OC([C@H](O)CO[C@@H]%31OC([C@@H](CO)O[C@@H]%32OC([C@H](O)CO)[C@H](O)[C@H]%32O)[C@H](O)[C@H]%31O)[C@H](O)[C@H]%30O)[C@H](O)[C@H]%29O)[C@H](O)[C@H]%28O)[C@H](O)[C@H]%27O)[C@H](O)[C@H]%26O)[C@H](O)[C@H]%25O)[C@H](O)[C@H]%24O)[C@H](O)[C@H]%23O)[C@H](O)[C@H]%22O)[C@H](O)[C@H]%21O)[C@H](O)[C@H]%20O)[C@H](O)[C@H]%19O)[C@H](O)[C@H]%18O)[C@H](O)[C@H]%17O)[C@H](O)[C@H]%16O)[C@H](O)[C@H]%15O)O%14)[C@H](O)[C@H]%13O)[C@H](O)[C@H]%12O)[C@H](O)[C@H]%11O)OC%11O[C@H](COC%12O[C@H](COC%13O[C@H](COC%14O[C@H](COC%15O[C@H](COC%16O[C@H](COC%17O[C@H](COC%18O[C@H](COC%19O[C@H](COC%20O[C@H](COC%21O[C@H](COC%22O[C@H](COC%23O[C@H](COC%24O[C@H](COC%25O[C@H](COC%26O[C@H](COC%27O[C@H](COC%28O[C@H](CO)[C@@H](O)[C@@H]%28O)[C@@H](O)[C@@H]%27O)[C@@H](O)[C@@H]%26O)[C@@H](O)[C@@H]%25O)[C@@H](O)[C@@H]%24O)[C@@H](O)[C@@H]%23O)[C@@H](O)[C@@H]%22O)[C@@H](O)[C@@H]%21O)[C@@H](O)[C@@H]%20O)[C@@H](O)[C@@H]%19O)[C@@H](O)[C@@H]%18O)[C@@H](O)[C@@H]%17O)[C@@H](O)[C@@H]%16O)[C@@H](O)[C@@H]%15O)[C@@H](O)[C@@H]%14O)[C@@H](O)[C@@H]%13O)[C@@H](O)[C@@H]%12O)[C@@H](O)[C@@H]%11O)[C@H](O)[C@H]%10O)[C@H](O)[C@H]9O)OC9O[C@H](COC%10O[C@H](COC%11O[C@H](COC%12O[C@H](COC%13O[C@H](COC%14O[C@H](COC%15O[C@H](COC%16O[C@H](COC%17O[C@H](COC%18O[C@H](COC%19O[C@H](COC%20O[C@H](COC%21O[C@H](COC%22O[C@H](COC%23O[C@H](COC%24O[C@H](COC%25O[C@H](COC%26O[C@H](CO)[C@@H](O)[C@@H]%26O)[C@@H](O)[C@@H]%25O)[C@@H](O)[C@@H]%24O)[C@@H](O)[C@@H]%23O)[C@@H](O)[C@@H]%22O)[C@@H](O)[C@@H]%21O)[C@@H](O)[C@@H]%20O)[C@@H](O)[C@@H]%19O)[C@@H](O)[C@@H]%18O)[C@@H](O)[C@@H]%17O)[C@@H](O)[C@@H]%16O)[C@@H](O)[C@@H]%15O)[C@@H](O)[C@@H]%14O)[C@@H](O)[C@@H]%13O)[C@@H](O)[C@@H]%12O)[C@@H](O)[C@@H]%11O)[C@@H](O)[C@@H]%10O)[C@@H](O)[C@@H]9O)[C@H](O)[C@H]8O)[C@H](O)[C@H]7O)OC7O[C@H](COC8O[C@H](COC9O[C@H](COC%10O[C@H](COC%11O[C@H](COC%12O[C@H](COC%13O[C@H](COC%14O[C@H](COC%15O[C@H](COC%16O[C@H](COC%17O[C@H](COC%18O[C@H](COC%19O[C@H](COC%20O[C@H](COC%21O[C@H](COC%22O[C@H](COC%23O[C@H](COC%24O[C@H](CO)[C@@H](O)[C@@H]%24O)[C@@H](O)[C@@H]%23O)[C@@H](O)[C@@H]%22O)[C@@H](O)[C@@H]%21O)[C@@H](O)[C@@H]%20O)[C@@H](O)[C@@H]%19O)[C@@H](O)[C@@H]%18O)[C@@H](O)[C@@H]%17O)[C@@H](O)[C@@H]%16O)[C@@H](O)[C@@H]%15O)[C@@H](O)[C@@H]%14O)[C@@H](O)[C@@H]%13O)[C@@H](O)[C@@H]%12O)[C@@H](OC%12O[C@H](CO)[C@@H](O)[C@@H]%12O)[C@@H]%11O)[C@@H](O)[C@@H]%10O)[C@@H](O)[C@@H]9O)[C@@H](O)[C@@H]8O)[C@@H](O)[C@@H]7O)[C@H](O)[C@H]6O)[C@H](O)[C@H]5O)[C@H](O)[C@H]4O)[C@H](O)[C@H]3O)[C@@H](O)[C@H]2O)[C@H](O)[C@H]1NC(C)=O; InChIKey YOTVSBOOYJOPEN-LNOIVSPESA-K

Synonyms: (Araf)48(Galf)30-Rha-GlcNAc-P-P-C50

MetaCyc CPD-12063

Formed in:
- 6 Decaprenol phosphate + (Araf)70(Galf)30-Rha-GlcNAc-P-P-C50 => 6 decaprenylphosphoryl-beta-D-arabinofuranose + mycobacterial arabinogalactan containing extended alpha(1->3) arabinofuran linkages (rxn21396)
- 31 decaprenylphosphoryl-beta-D-arabinofuranose + (Araf)64(Galf)30-Rha-GlcNAc-P-P-C50 <=> 31 Decaprenol phosphate + mycobacterial arabinogalactan containing extended alpha(1->3) arabinofuran linkages (rxn21397)
- 12 decaprenylphosphoryl-beta-D-arabinofuranose + (Araf)64(Galf)30-Rha-GlcNAc-P-P-C50 => 12 H+ + 12 Decaprenol phosphate + mycobacterial arabinogalactan containing extended alpha(1->3) arabinofuran linkages (rxn57157)
Consumed in:
- 3 decaprenylphosphoryl-beta-D-arabinofuranose + mycobacterial arabinogalactan containing extended alpha(1->3) arabinofuran linkages <=> 3 H+ + 3 Decaprenol phosphate + (Araf)51(Galf)30-Rha-GlcNAc-P-P-C50 (rxn60208)